Metabolic profiling in serum, cerebrospinal fluid, and brain of patients with cerebrotendinous xanthomatosis
Metabolic profiling in serum, cerebrospinal fluid, and brain of patients with cerebrotendinous xanthomatosis. Philip Höflinger, et al. J Lipid Res. 2021;62:100078. PMC8135047, F1

Overview of bile acid synthesis pathways. Important intermediates of the classical pathway of bile acid synthesis as the main route of cholesterol catabolism in the liver are displayed on the left. Next to it, intermediates of alternate pathways including the acidic pathway initiated by CYP27A1 (expressed in many tissues including the lung and brain), the cerebral pathway (CYP46A1; only expressed in brain), and the 25-hydroxylation pathway (CH25H) are shown. Reactions catalyzed by CYP27A1, the enzyme lacking in CTX, are highlighted by red lettering of CYP27A1. Reactions catalyzed by CYP7A1 and CYP8B1, the main enzymes upregulated in CTX, are highlighted by green lettering. Red arrowheads (significantly increased/decreased) and bars (unchanged) indicate differences measured in patients with CTX in relation to controls in serum. Blue arrowheads exhibit differences between the groups in CSF. Only metabolites with symbols were analyzed. CSF, cerebrospinal fluid; CTX, cerebrotendinous xanthomatosis.

Text mining of the figure suggests these Homo sapiens genes: SON, INA, AN
